Reaction: acetyl-CoA + 5 H(+) + oxaloacetate = acetate + Oxaloacetyl-CoA
Mass and charge balanced.
Compounds:
- acetyl-CoA (MNXM1104266; chebi:57288), C23H34N7O17P3S, charge -4, SMILES CC(=O)SCCNC(=O)CCNC(=O)[C@H](O)C(C)(C)COP(=O)([O-])OP(=O)([O-])OC[C@H]1O[C@@H](N2C=NC3=C2N=CN=C3N)[C@H](O)[C@@H]1OP(=O)([O-])[O-]
- H(+) (MNXM1; mnx:PROTON), H, charge 1, SMILES [H+]
- oxaloacetate (MNXM46; chebi:16452), C4H2O5, charge -2, SMILES O=C([O-])CC(=O)C(=O)[O-]
- acetate (MNXM26; chebi:30089), C2H3O2, charge -1, SMILES CC(=O)[O-]
- Oxaloacetyl-CoA (MNXM819706; sabiorkM:30204), C25H38N7O20P3S, charge 0, SMILES CC(C)(COP(=O)(O)OP(=O)(O)OC[C@H]1O[C@@H](N2C=NC3=C(N)N=CN=C32)[C@H](O)[C@@H]1OP(=O)(O)O)[C@@H](O)C(O)=NCCC(O)=NCCSC(=O)CC(=O)C(=O)O

The same reaction in each source database:
- SABIO-RK: Acetyl-CoA + Oxaloacetate = Acetate + Oxaloacetyl-CoA

Names: succinyl-CoA:acetate CoA-transferase
EC numbers: 2.8.3.18 (succinyl-CoA:acetate CoA-transferase)
Source identifiers: SABIO-RK 14390
MetaNetX MNXR172267
